A lipid-related gene of Danio rerio (LIPID MAPS Proteome Database).

GO function: Rab geranylgeranyltransferase activity (IMP)
GO process: auditory receptor cell differentiation (IMP); detection of mechanical stimulus involved in sensory perception of sound (IMP); intracellular protein transport (IEA); iridophore differentiation (IMP); metabolic process (IMP); retina morphogenesis in camera-type eye (IMP); swim bladder inflation (IMP)
GO component: Rab-protein geranylgeranyltransferase complex (IEA)
Domains: GDP_dissociation_inhibitor; Rab escort (choroideraemia) protein; Rab protein geranylgeranyltransferase component A, eukaryota

This is chm, choroideremia (Rab escort protein 1) (Danio rerio).